ARRDC4-mediated activation of MDA5 through K63-ubiquitination by TRIM65 (Human)
GO-CAM causal activity model. Organism: Homo sapiens.

Steps, upstream to downstream:
1. ubiquitin-like ligase-substrate adaptor activity, enabled by ARRDC4 [direct assay: PMID 28594402]
   input: TRIM65 [PMID 28594402]; MAVS [PMID 28594402]
   occurs in: cytoplasm [PMID 28594402]
   part of: protein K63-linked ubiquitination (part of positive regulation of interferon-beta production) [PMID 28594402]
   directly positively regulates (+) step 2 (TRIM65 ubiquitin protein ligase activity) [direct assay: PMID 28594402]
2. ubiquitin protein ligase activity, enabled by TRIM65 [direct assay: PMID 28594402]
   input: MAVS [PMID 28594402]
   occurs in: cytoplasm [PMID 34512673]
   part of: protein K63-linked ubiquitination (part of positive regulation of interferon-beta production) [PMID 28594402]
   directly positively regulates (+) step 3 (MAVS signaling adaptor activity) [direct assay: PMID 28594402]
3. signaling adaptor activity, enabled by MAVS [direct assay: PMID 23582325]
   occurs in: mitochondrial membrane [PMID 20451243]
   part of: positive regulation of interferon-beta production [PMID 20628368]

Gene products: ARRDC4, MAVS, TRIM65